Reactions and enzymes of one metabolic pathway
1. ATP + 2-deoxy-D-ribose = ADP + 2-deoxy-D-ribose 5-phosphate
   enzyme: ribokinase (EC 2.7.1.15) [Homo sapiens RBKS; Mus musculus Rbks; Saccharomyces cerevisiae S288C RBK1; Escherichia coli K-12 rbsK; Arabidopsis thaliana RBSK; Bacillus subtilis subsp. subtilis str. 168 ccrZ, rbsK]; deoxyribokinase (EC 2.7.1.229) [Bacillus subtilis subsp. subtilis str. 168 ccrZ]
   note: natural substrates
   ids: KEGG R02750; MetaCyc RXN-14223; SABIO-RK 375; BRENDA BR52926
2. 2-deoxy-D-ribose 5-phosphate = D-glyceraldehyde 3-phosphate + acetaldehyde
   enzyme: deoxyribose-phosphate aldolase (EC 4.1.2.4) [Homo sapiens DERA; Mus musculus Dera; Escherichia coli K-12 deoC; Bacillus subtilis subsp. subtilis str. 168 deoC]
   note: natural substrates
   ids: KEGG R01066; MetaCyc DEOXYRIBOSE-P-ALD-RXN; SABIO-RK 64; BRENDA BR371
3. acetaldehyde + CoA + NAD+ = acetyl-CoA + NADH + H+
   enzyme: acetaldehyde dehydrogenase (acetylating) (EC 1.2.1.10) [Escherichia coli K-12 mhpF, adhE, eutE]; hexadecanal dehydrogenase (acylating) (EC 1.2.1.42); butanal dehydrogenase (EC 1.2.1.57); propanal dehydrogenase (CoA-propanoylating) (EC 1.2.1.87)
   note: natural substrates
   ids: KEGG R00228; MetaCyc ACETALD-DEHYDROG-RXN; SABIO-RK 163; BRENDA BR36771
Gene names in square brackets are Swiss-Prot proteins with that EC number.

Pathway: 2-deoxy-D-ribose degradation I (MetaCyc pathway; reactions matched in BKMS-react)